Oliveira2022 - GSM Model of the Xylella fastidiosa’s_iMS508 (BioModels MODEL2205020002): Glutathione metabolism
Organism: Xylella fastidiosa
16 reactions and 10 genes.

1. Trypanothione+Dehydroascorbate<=>Trypanothionedisulfide+Ascorbate (R08358__cytop)
   Trypanothione + Dehydroascorbate ⇌ Trypanothione disulfide + Ascorbate  (cytoplasmic)

2. Trypanothione+Tryparedoxindisulfide<=>Trypanothionedisulfide+Tryparedoxin (R08361__cytop)
   Trypanothione + Tryparedoxin disulfide ⇌ Trypanothione disulfide + Tryparedoxin  (cytoplasmic)

3. Tryparedoxin+HydrogenPeroxide=>Tryparedoxindisulfide+2H2O (R08360__cytop), EC 1.11.1.15
   Tryparedoxin + Hydrogen peroxide → Tryparedoxin disulfide + 2 H2O  (cytoplasmic)
   Genes: B9J09_RS07195 or B9J09_RS09785 or B9J09_RS06805

4. Glutathione+H2O=>Cys-Gly+L-Glutamate (R00494__perip), EC 3.4.19.13
   Glutathione + H2O → Cys-Gly + L-Glutamate  (periplasmic)
   Genes: B9J09_RS09670

5. Trypanothione+HydrogenPeroxide=>Trypanothionedisulfide+2H2O (R08362__cytop), EC 1.11.1.15
   Hydrogen peroxide + Trypanothione → Trypanothione disulfide + 2 H2O  (cytoplasmic)
   Genes: B9J09_RS07195 or B9J09_RS06805 or B9J09_RS09785

6. R-S-Glutathione+H2O=>R-S-Cysteinylglycine+L-Glutamate (R03916__perip), EC 2.3.2.2
   H2O + R-S-Glutathione → R-S-Cysteinylglycine + L-Glutamate  (periplasmic)
   Genes: B9J09_RS09670

7. S-Adenosylmethioninamine+Cadaverine<=>5'-Methylthioadenosine+Aminopropylcadaverine+H+ (R08359__cytop), EC 2.5.1.16
   Cadaverine + S-Adenosylmethioninamine ⇌ Aminopropylcadaverine + 5\'-Methylthioadenosine + H+  (cytoplasmic)
   Genes: speE

8. Isocitrate+NADP+<=>2-Oxoglutarate+CO2+NADPH+H+ (R00267__cytop), EC 1.1.1.42
   NADP+ + Isocitrate ⇌ NADPH + CO2 + H+ + 2-Oxoglutarate  (cytoplasmic)
   Genes: B9J09_RS11530

9. R-S-Glutathione+H2O=>R-S-Cysteinylglycine+L-Glutamate (R03916__cytop), EC 2.3.2.2
   R-S-Glutathione + H2O → R-S-Cysteinylglycine + L-Glutamate  (cytoplasmic)
   Genes: B9J09_RS09670

10. ATP+L-Glutamate+L-Cysteine=>ADP+Orthophosphate+gamma-L-Glutamyl-L-cysteine (R00894__cytop), EC 6.3.2.2
   L-Cysteine + ATP + L-Glutamate → ADP + gamma-L-Glutamyl-L-cysteine + Orthophosphate  (cytoplasmic)
   Genes: B9J09_RS07660

11. ATP+gamma-L-Glutamyl-L-cysteine+Glycine=>ADP+Orthophosphate+Glutathione (R00497__cytop), EC 6.3.2.3
   Glycine + gamma-L-Glutamyl-L-cysteine + ATP → ADP + Orthophosphate + Glutathione  (cytoplasmic)
   Genes: B9J09_RS04890

12. Hydrogenperoxide+2Glutathione=>Glutathionedisulfide+2H2O (R00274__cytop), EC 1.11.1.9
   Hydrogen peroxide + 2 Glutathione → Glutathione disulfide + 2 H2O  (cytoplasmic)
   Genes: B9J09_RS06805

13. Glutathione+H2O=>Cys-Gly+L-Glutamate (R00494__cytop), EC 3.4.19.13
   H2O + Glutathione → Cys-Gly + L-Glutamate  (cytoplasmic)
   Genes: B9J09_RS09670

14. Cys-Gly+H2O=>L-Cysteine+Glycine (R00899__cytop), EC 3.4.11.1, 3.4.11.2, 3.4.11.23
   Cys-Gly + H2O → L-Cysteine + Glycine  (cytoplasmic)
   Genes: B9J09_RS00580 or B9J09_RS01240

15. S-Adenosylmethioninamine+Putrescine=>5'-Methylthioadenosine+Spermidine+H+ (R01920__cytop), EC 2.5.1.16
   Putrescine + S-Adenosylmethioninamine → Spermidine + 5\'-Methylthioadenosine + H+  (cytoplasmic)
   Genes: speE

16. S-Adenosylmethioninamine+Spermidine=>5'-Methylthioadenosine+Spermine+H+ (R02869__cytop), EC 2.5.1.22
   Spermidine + S-Adenosylmethioninamine → Spermine + 5\'-Methylthioadenosine + H+  (cytoplasmic)